MNXR180170: TR_met712_c_p

Reaction: (3S,5R,6R)-3,5-dihydroxy-6,7-didehydro-5,6-dihydro-12'-apo-beta-caroten-12'-al (MNXM1104489) [side 1] = (3S,5R,6R)-3,5-dihydroxy-6,7-didehydro-5,6-dihydro-12'-apo-beta-caroten-12'-al (MNXM1104489) [side 2]
Mass and charge balanced. Transport between compartments.
Compounds:
- (3S,5R,6R)-3,5-dihydroxy-6,7-didehydro-5,6-dihydro-12'-apo-beta-caroten-12'-al (MNXM1104489; chebi:34596), C25H34O3, charge 0, SMILES C/C(C=O)=C\C=C\C=C(C)\C=C\C=C(/C)C=C=C1C(C)(C)C[C@H](O)C[C@@]1(C)O

The same reaction in each source database:
- ModelSEED rxn32476 (TR_met712_c_p): C25-Allenic-apo-aldehyde [inside] = C25-Allenic-apo-aldehyde [outside]
